A KEGG ortholog group

Reactions catalysed
  Cycloeucalenol <=> Obtusifoliol (R03775)

Pathways
  Steroid biosynthesis (map00100)
  Metabolic pathways (map01100)
  Biosynthesis of secondary metabolites (map01110)

Modules
  Phytosterol biosynthesis, squalene 2,3-epoxide => campesterol/sitosterol (M00917)

Functional classification
  Enzymes > 5. Isomerases > 5.5  Intramolecular lyases > 5.5.1  Intramolecular lyases (only sub-subclass identified to date) > 5.5.1.9  this ortholog

Name of this ortholog: cycloeucalenol cycloisomerase
KEGG ortholog K08246
Symbol: CPI1
EC: 5.5.1.9

Genes in model organisms
  Arabidopsis thaliana (thale cress): CPI1
  Oryza sativa japonica (Japanese rice): 9270960

Cross-references
  GO: 0047793

References
  Lovato MA et al. Functional cloning of an Arabidopsis thaliana cDNA encoding cycloeucalenol cycloisomerase. J Biol Chem 275:13394-7 (2000) doi:10.1074/jbc.275.18.13394
  Rahier A and Karst F. Plant cyclopropylsterol-cycloisomerase: key amino acids affecting activity and substrate specificity. Biochem J 459:289-99 (2014) doi:10.1042/BJ20131239
